ACTR2: innate immunity interactions
Curated in InnateDB. Organism: Homo sapiens.

WAS interacts with ACTR2 (physical association). coimmunoprecipitation, epithelial cell, cervical carcinoma cell, PMID 24872192